Proposed biosynthetic pathway of hyperixanthone A in Hypericum species, the reverse PT studied here (RPThxa) being highlighted in red
Reverse prenylation in plants by non‐canonical aromatic prenyltransferases. Lukas Ernst, et al. Plant J. 2025 Jun 17;122(6). PMC12172877, F1

Proposed biosynthetic pathway of hyperixanthone A in Hypericum species, the reverse PT studied here (RPThxa) being highlighted in red.BPS, benzophenone synthase. PT, prenyltransferase. TXS, trihydroxyxanthone synthase. X6H, xanthone 6‐hydroxylase; PT8px, 1,3,6,7‐tetrahydroxyxanthone 8‐PT; PTpat, 1,3,6,7‐tetrahydroxy‐8‐prenylxanthone 8‐PT; RPThxa, patulone 4‐reverse PT
